Reaction: (3-Indolyl)-glycerol phosphate <-> D-Glyceraldehyde 3-phosphate + Indole (SABIO-RK)
Pathways: Benzoxazinoid biosynthesis; Biosynthesis of secondary metabolites; Metabolic pathways; Phenylalanine, tyrosine and tryptophan biosynthesis
KEGG Reaction: R02340
MetaNetX Reaction: MNXR151536
Rhea Reaction: 14083
MetaCyc Reaction: RXN0-2381

Escherichia coli: tryptophan synthase (EC 4.2.1.20), trpA (P0A877). Source: Enzymatic properties of mutant Escherichia coli tryptophan synthase alpha-subunits (PMID 1939081).
  (3-Indolyl)-glycerol phosphate => D-Glyceraldehyde 3-phosphate + Indole; rate law Michaelis-Menten; recombinant; pH 7.8, 37 °C; kcat 0.005 s^-1, concentration((3-Indolyl)-glycerol phosphate) 5e-05 to 0.0002 M, kcat/Km((3-Indolyl)-glycerol phosphate) 20 M^-1 s^-1, Km((3-Indolyl)-glycerol phosphate) 0.00025 M
Escherichia coli: tryptophan synthase (EC 4.2.1.20), trpA (P0A877), trpB (P0A879), trpA (P0A877). Source: Enzymatic properties of mutant Escherichia coli tryptophan synthase alpha-subunits (PMID 1939081).
  (3-Indolyl)-glycerol phosphate => D-Glyceraldehyde 3-phosphate + Indole
  (3-Indolyl)-glycerol phosphate => Indole + D-Glyceraldehyde 3-phosphate
  values for wildtype, pH 7.8, 37.0 °C: Km((3-Indolyl)-glycerol phosphate) 0.00046 M, Km((3-Indolyl)-glycerol phosphate) 0.00025 M, kcat((3-Indolyl)-glycerol phosphate) 0.48 s^-1, kcat((3-Indolyl)-glycerol phosphate) 0.005 s^-1, kcat/Km((3-Indolyl)-glycerol phosphate) 1040 M^-1 s^-1, kcat/Km((3-Indolyl)-glycerol phosphate) 20 M^-1 s^-1
  values for mutant alpha-subunit Y4C, pH 7.8, 37.0 °C: Km((3-Indolyl)-glycerol phosphate) 0.00039 M, kcat((3-Indolyl)-glycerol phosphate) 0.333 s^-1, kcat/Km((3-Indolyl)-glycerol phosphate) 850 M^-1 s^-1
  values for mutant alpha-subunit F22S, pH 7.8, 37.0 °C: Km((3-Indolyl)-glycerol phosphate) 0.00027 M, kcat((3-Indolyl)-glycerol phosphate) 0.048 s^-1, kcat/Km((3-Indolyl)-glycerol phosphate) 180 M^-1 s^-1
  values for mutant alpha-subunit P28L, pH 7.8, 37.0 °C: Km((3-Indolyl)-glycerol phosphate) 0.00026 M, kcat((3-Indolyl)-glycerol phosphate) 0.222 s^-1, kcat/Km((3-Indolyl)-glycerol phosphate) 850 M^-1 s^-1
  values for mutant alpha-subunit G51D, pH 7.8, 37.0 °C: Km((3-Indolyl)-glycerol phosphate) 0.00039 M, kcat((3-Indolyl)-glycerol phosphate) 0.122 s^-1, kcat/Km((3-Indolyl)-glycerol phosphate) 310 M^-1 s^-1
  values for mutant alpha-subunit P53H, pH 7.8, 37.0 °C: Km((3-Indolyl)-glycerol phosphate) 0.00039 M, kcat((3-Indolyl)-glycerol phosphate) 0.039 s^-1, kcat/Km((3-Indolyl)-glycerol phosphate) 100 M^-1 s^-1
  values for mutant alpha-subunit P53T, pH 7.8, 37.0 °C: Km((3-Indolyl)-glycerol phosphate) 0.00054 M, kcat((3-Indolyl)-glycerol phosphate) 0.269 s^-1, kcat/Km((3-Indolyl)-glycerol phosphate) 500 M^-1 s^-1
  values for mutant alpha-subunit D56G, pH 7.8, 37.0 °C: Km((3-Indolyl)-glycerol phosphate) 0.00022 M, kcat((3-Indolyl)-glycerol phosphate) 0.054 s^-1, kcat/Km((3-Indolyl)-glycerol phosphate) 240 M^-1 s^-1
  values for mutant alpha-subunit P62Q, pH 7.8, 37.0 °C: Km((3-Indolyl)-glycerol phosphate) 0.00047 M, kcat((3-Indolyl)-glycerol phosphate) 0.465 s^-1, kcat/Km((3-Indolyl)-glycerol phosphate) 990 M^-1 s^-1
  values for mutant alpha-subunit T63K, pH 7.8, 37.0 °C: Km((3-Indolyl)-glycerol phosphate) 0.00015 M, kcat((3-Indolyl)-glycerol phosphate) 0.136 s^-1, kcat/Km((3-Indolyl)-glycerol phosphate) 910 M^-1 s^-1
  values for mutant alpha-subunit Q65R, pH 7.8, 37.0 °C: Km((3-Indolyl)-glycerol phosphate) 0.00013 M, kcat((3-Indolyl)-glycerol phosphate) 0.054 s^-1, kcat/Km((3-Indolyl)-glycerol phosphate) 410 M^-1 s^-1
  values for mutant alpha-subunit A67V, pH 7.8, 37.0 °C: Km((3-Indolyl)-glycerol phosphate) 0.00051 M, kcat((3-Indolyl)-glycerol phosphate) 0.047 s^-1, kcat/Km((3-Indolyl)-glycerol phosphate) 90 M^-1 s^-1
  values for mutant alpha-subunit C81R, pH 7.8, 37.0 °C: Km((3-Indolyl)-glycerol phosphate) 0.00023 M, kcat((3-Indolyl)-glycerol phosphate) 0.233 s^-1, kcat/Km((3-Indolyl)-glycerol phosphate) 1010 M^-1 s^-1
  values for mutant alpha-subunit Y102C, pH 7.8, 37.0 °C: Km((3-Indolyl)-glycerol phosphate) 0.00045 M, kcat((3-Indolyl)-glycerol phosphate) 0.048 s^-1, kcat/Km((3-Indolyl)-glycerol phosphate) 110 M^-1 s^-1
  values for mutant alpha-subunit Y102H, pH 7.8, 37.0 °C: Km((3-Indolyl)-glycerol phosphate) 0.0013 M, kcat((3-Indolyl)-glycerol phosphate) 0.49 s^-1, kcat/Km((3-Indolyl)-glycerol phosphate) 340 M^-1 s^-1
  values for mutant alpha-subunit N104S, pH 7.8, 37.0 °C: Km((3-Indolyl)-glycerol phosphate) 0.00049 M, kcat((3-Indolyl)-glycerol phosphate) 0.451 s^-1, kcat/Km((3-Indolyl)-glycerol phosphate) 920 M^-1 s^-1
  values for mutant alpha-subunit S6P, pH 7.8, 37.0 °C: Km((3-Indolyl)-glycerol phosphate) 0.00049 M, kcat((3-Indolyl)-glycerol phosphate) 0.523 s^-1, kcat/Km((3-Indolyl)-glycerol phosphate) 1070 M^-1 s^-1
  values for mutant alpha-subunit P21S, pH 7.8, 37.0 °C: Km((3-Indolyl)-glycerol phosphate) 0.00039 M, kcat((3-Indolyl)-glycerol phosphate) 0.408 s^-1, kcat/Km((3-Indolyl)-glycerol phosphate) 1050 M^-1 s^-1
  values for mutant alpha-subunit T24M, pH 7.8, 37.0 °C: Km((3-Indolyl)-glycerol phosphate) 0.00098 M, kcat((3-Indolyl)-glycerol phosphate) 0.58 s^-1, kcat/Km((3-Indolyl)-glycerol phosphate) 1000 M^-1 s^-1
  values for mutant alpha-subunit P28S, pH 7.8, 37.0 °C: Km((3-Indolyl)-glycerol phosphate) 0.00044 M, kcat((3-Indolyl)-glycerol phosphate) 0.419 s^-1, kcat/Km((3-Indolyl)-glycerol phosphate) 950 M^-1 s^-1
  values for mutant alpha-subunit S33L, pH 7.8, 37.0 °C: Km((3-Indolyl)-glycerol phosphate) 0.00041 M, kcat((3-Indolyl)-glycerol phosphate) 0.437 s^-1, kcat/Km((3-Indolyl)-glycerol phosphate) 1070 M^-1 s^-1
  values for mutant alpha-subunit G44S, pH 7.8, 37.0 °C: Km((3-Indolyl)-glycerol phosphate) 0.00037 M, kcat((3-Indolyl)-glycerol phosphate) 0.408 s^-1, kcat/Km((3-Indolyl)-glycerol phosphate) 1100 M^-1 s^-1
  values for mutant alpha-subunit P78S, pH 7.8, 37.0 °C: Km((3-Indolyl)-glycerol phosphate) 0.00042 M, kcat((3-Indolyl)-glycerol phosphate) 0.451 s^-1, kcat/Km((3-Indolyl)-glycerol phosphate) 1070 M^-1 s^-1
  values for mutant alpha-subunit P78L, pH 7.8, 37.0 °C: Km((3-Indolyl)-glycerol phosphate) 0.00029 M, kcat((3-Indolyl)-glycerol phosphate) 0.422 s^-1, kcat/Km((3-Indolyl)-glycerol phosphate) 1110 M^-1 s^-1
  values for mutant alpha-subunit P98S, pH 7.8, 37.0 °C: Km((3-Indolyl)-glycerol phosphate) 0.00048 M, kcat((3-Indolyl)-glycerol phosphate) 0.476 s^-1, kcat/Km((3-Indolyl)-glycerol phosphate) 990 M^-1 s^-1
  values for mutant alpha-subunit M101V, pH 7.8, 37.0 °C: Km((3-Indolyl)-glycerol phosphate) 0.00041 M, kcat((3-Indolyl)-glycerol phosphate) 0.39 s^-1, kcat/Km((3-Indolyl)-glycerol phosphate) 950 M^-1 s^-1
  values for mutant alpha-subunit M101T, pH 7.8, 37.0 °C: Km((3-Indolyl)-glycerol phosphate) 0.00043 M, kcat((3-Indolyl)-glycerol phosphate) 0.39 s^-1, kcat/Km((3-Indolyl)-glycerol phosphate) 910 M^-1 s^-1
  values for mutant alpha-subunit M101I, pH 7.8, 37.0 °C: Km((3-Indolyl)-glycerol phosphate) 0.00033 M, kcat((3-Indolyl)-glycerol phosphate) 0.31 s^-1, kcat/Km((3-Indolyl)-glycerol phosphate) 920 M^-1 s^-1
  values for mutant alpha-subunit D112N, pH 7.8, 37.0 °C: Km((3-Indolyl)-glycerol phosphate) 0.00044 M, kcat((3-Indolyl)-glycerol phosphate) 0.473 s^-1, kcat/Km((3-Indolyl)-glycerol phosphate) 1070 M^-1 s^-1
  values for mutant alpha-subunit D112G, pH 7.8, 37.0 °C: Km((3-Indolyl)-glycerol phosphate) 0.00042 M, kcat((3-Indolyl)-glycerol phosphate) 0.458 s^-1, kcat/Km((3-Indolyl)-glycerol phosphate) 1090 M^-1 s^-1
  values for mutant alpha-subunit F114L, pH 7.8, 37.0 °C: Km((3-Indolyl)-glycerol phosphate) 0.00031 M, kcat((3-Indolyl)-glycerol phosphate) 0.311 s^-1, kcat/Km((3-Indolyl)-glycerol phosphate) 1010 M^-1 s^-1
  values for mutant alpha-subunit Y115C, pH 7.8, 37.0 °C: Km((3-Indolyl)-glycerol phosphate) 0.00042 M, kcat((3-Indolyl)-glycerol phosphate) 0.458 s^-1, kcat/Km((3-Indolyl)-glycerol phosphate) 1090 M^-1 s^-1
Escherichia coli: tryptophan synthase (EC 4.2.1.20), trpA (P0A877), trpB (P0A879), trpB (P0A879). Source: Enzymatic properties of mutant Escherichia coli tryptophan synthase alpha-subunits (PMID 1939081).
  (3-Indolyl)-glycerol phosphate => D-Glyceraldehyde 3-phosphate + Indole; rate law Michaelis-Menten; recombinant; pH 7.8, 37 °C; concentration((3-Indolyl)-glycerol phosphate) 5e-05 to 0.0002 M, kcat/Km((3-Indolyl)-glycerol phosphate) 1040 M^-1 s^-1, kcat 0.48 s^-1, Km((3-Indolyl)-glycerol phosphate) 0.00046 M
  (3-Indolyl)-glycerol phosphate => D-Glyceraldehyde 3-phosphate + Indole
  (3-Indolyl)-glycerol phosphate => Indole + D-Glyceraldehyde 3-phosphate
Thermotoga maritima: tryptophan synthase (EC 4.2.1.20).
  (3-Indolyl)-glycerol phosphate => D-Glyceraldehyde 3-phosphate + Indole; recombinant; pH 7.5, 80 °C; Km((3-Indolyl)-glycerol phosphate) 0.00162 M, concentration(unknown compound) 8e-06 M, kcat 0.174 s^-1, kcat/Km((3-Indolyl)-glycerol phosphate) 110 M^-1 s^-1
  (3-Indolyl)-glycerol phosphate => Indole + D-Glyceraldehyde 3-phosphate; recombinant; pH 7.5, 80 °C; concentration(unknown compound) 1e-06 M, kcat 5.6 s^-1, kcat/Km((3-Indolyl)-glycerol phosphate) 2.95e+04 M^-1 s^-1, Km((3-Indolyl)-glycerol phosphate) 0.00019 M
Zea mays: indole-3-glycerol-phosphate lyase (EC 4.1.2.8), BX1 (P42390). Source: Analysis of a chemical plant defense mechanism in grasses (PMID 9235894).
  (3-Indolyl)-glycerol phosphate => D-Glyceraldehyde 3-phosphate + Indole; recombinant; pH 7.8, 22 °C; kcat 2.8 s^-1, Km((3-Indolyl)-glycerol phosphate) 1.3e-05 M, concentration((3-Indolyl)-glycerol phosphate) 0 to 0.05 M, concentration(unknown compound) 0.004 mg/ml